Organism: Danio rerio
EC: 3.1.1.64, 5.3.3.22
Specific function: Plays important roles in the production of 11-cis retinal and in visual pigment regeneration. Capable of catalyzing the isomerization of lutein to meso-zeaxanthin an eye-specific carotenoid (By similarity).
Domains: RPE65 (PF03055)

Reactions
An all-trans-retinyl ester + Water = 11-cis-Retinol + a fatty acid (experimental data)
Retinyl ester + Water = 11-cis-Retinol + Fatty acid (experimental data; R08388)

Pathways
Retinol metabolism (map00830)

Gene Ontology
Biological process: zeaxanthin biosynthetic process; response to stimulus; visual perception; retinoid metabolic process
Cellular component: endoplasmic reticulum membrane; plasma membrane
Molecular function: metal ion binding; retinol isomerase activity; all-trans-retinyl-palmitate hydrolase, 11-cis retinol forming activity; all-trans-retinyl-ester hydrolase, 11-cis retinol forming activity; oxidoreductase activity, acting on single donors with incorporation of molecular oxygen, incorporation of two atoms of oxygen

References
PMID 23594743, PMID 17868371

Protein: Retinoid isomerohydrolase (gene RPE65A, UniProt Q6PBW5, HMDBP13940); also called All-trans-retinylester 11-cis isomerohydrolase A, Lutein isomerase, Meso-zeaxanthin isomerase, Retinal pigment epithelium-specific 65 kDa protein homolog A, RPE56a